SPAG9: innate immunity interactions
Curated in InnateDB. Organism: Homo sapiens.

- ARF6 interacts with SPAG9 (physical association). affinity chromatography technology, epithelial cell, cervical cell line, PMID 19211056
- SPAG9 interacts with ZNF239 (physical association). affinity chromatography technology, epithelial cell, cervical cancer cell line, PMID 19490114; two hybrid, PMID 19490114
- SPAG9 physically interacts with Mapk10 (physical interaction). anti tag coimmunoprecipitation, fibroblast, kidney, PMID 15693750
- SPAG9 physically interacts with Mapk8 (physical interaction). anti tag coimmunoprecipitation, fibroblast, kidney, PMID 15693750
- SPAG9 physically interacts with Mapk9 (physical interaction). anti tag coimmunoprecipitation, fibroblast, kidney, PMID 15693750